Micos10 (MGI:MGI:1913628)
Organism: Mus musculus
Type: Gene Ontology causal activity model

Annotated activities:
- Micos10 has no recorded biological process [no data found: GO_REF:0000015]
- Micos10 has no recorded molecular function [no data found: GO_REF:0000015]
Other statements:
- Micos10 (located in mitochondrion) [high throughput direct assay: PMID 18614015]